Loss of Zic3 impairs planar cell polarity leading to abnormal left–right signaling, heart defects and neural tube defects
Loss of Zic3 impairs planar cell polarity leading to abnormal left–right signaling, heart defects and neural tube defects. Helen M Bellchambers, et al. Hum Mol Genet. 2021 Dec 15;30(24):2402-2415. PMC8643499, F7

Model of ZIC3 activity within the planar cell polarity pathway. Upstream regulator genes (green) are expressed extracellularly in a gradient across tissues to trigger the asymmetric localization of core PCP genes (blue). The core genes in turn activate the downstream effector genes (yellow) though DVL1/2. The downstream effector genes in turn regulate cytoskeleton rearrangement. ZIC3 acts within the nucleus to alter DVL2 phosphorylation.

Automatic matches of the figure's words to Homo sapiens gene names (unchecked): VANGL1, VANGL2, JUN, ZIC3, PRICKLE1, PRICKLE2, CELSR2, CELSR3, CELSR1, RAC1, MAPK8, DVL1, DVL3, DVL2, RHOA, ANKRD6, DAAM1
Automatic matches of the figure's words to Mus musculus gene names (unchecked): Vangl1, Vangl2, Jun, Zic3, Prickle1, Prickle2, Celsr2, Celsr3, Celsr1, Rac1, Mapk8, Dvl1, Dvl3, Dvl2, Rhoa, Ankrd6, Daam1
